# Glutathionylaminopropylcadaverine
KEGG compound C16566

Properties
  Formula: C18H36N6O5S
  Exact mass: 448.2468
  Mol weight: 448.58

Reactions
  Homotrypanothione + H2O <=> Glutathione + Glutathionylaminopropylcadaverine (R08351, EC 3.5.1.-)
  ATP + Glutathione + Aminopropylcadaverine <=> ADP + Orthophosphate + Glutathionylaminopropylcadaverine (R08354, EC 6.3.1.9)
  ATP + Glutathione + Glutathionylaminopropylcadaverine <=> ADP + Orthophosphate + Homotrypanothione (R08355, EC 6.3.1.9)

Pathways
  Glutathione metabolism (map00480)

Cross-references
  PubChem: 51090895
  ChEBI: 80571
  J-GLOBAL: J1.828.071J
